Reaction: FMNH2 (MNXM1107623) + ethylenediaminetriacetate (MNXM162472) + 2 H(+) (MNXM1) + O2 (MNXM735438) = FMN (MNXM1364147) + ethylenediaminediacetate (MNXM162471) + glyoxylate (MNXM69) + H2O (WATER)
Mass and charge balanced.
Compounds:
- FMNH2 (MNXM1107623; chebi:57618), C17H21N4O9P, charge -2, SMILES CC1=C(C)C=C2C(=C1)NC1=C(NC(=O)NC1=O)N2C[C@H](O)[C@H](O)[C@H](O)COP(=O)([O-])[O-]
- ethylenediaminetriacetate (MNXM162472; chebi:131921), C8H12N2O6, charge -2, SMILES O=C([O-])CNCC[NH+](CC(=O)[O-])CC(=O)[O-]
- H(+) (MNXM1; mnx:PROTON), H, charge 1, SMILES [H+]
- O2 (MNXM735438; chebi:15379), O2, charge 0, SMILES O=O
- FMN (MNXM1364147; chebi:17621), C17H21N4O9P, charge 0, SMILES CC1=C(C)C=C2C(=C1)N=C1C(=O)NC(=O)N=C1N2C[C@H](O)[C@H](O)[C@H](O)COP(=O)(O)O
- ethylenediaminediacetate (MNXM162471; chebi:131922), C6H11N2O4, charge -1, SMILES O=C([O-])CNCC[NH2+]CC(=O)[O-]
- glyoxylate (MNXM69; chebi:36655), C2HO3, charge -1, SMILES O=CC(=O)[O-]
- H2O (WATER; mnx:WATER), H2O, charge 0, SMILES [H]O[H]

The same reaction in each source database:
- KEGG: Ethylenediaminetriacetic acid + Reduced FMN + Oxygen <=> Ethylenediamine-N,N'-diacetic acid + Glyoxylate + FMN + H2O
- ModelSEED: O2 + H+ + FMNH2 + ethylenediaminetriacetate = H2O + Glyoxalate + FMN + ethylenediamine-N,N'-diacetate

Names: ethylenediaminetetraacetate,FMNH2:O2 oxidoreductase (glyoxylate-forming); ethylenediaminetetraacetate monooxygenase
EC numbers: 1.14.14.33 (ethylenediaminetetraacetate monooxygenase)
Source identifiers: KEGG R11455, ModelSEED rxn41505
MetaNetX MNXR198748
